Organism: Mus musculus

Ligands in cell-cell communication lists:
1. Cdh2 (Cadherin-2): listed by ConnectomeDB2025; PMID 30262652

Receptor: Astn1
Protein name: Astrotactin-1